Proposed antipsychotic actions to confer bias of GPCR signaling
Potential Utility of Biased GPCR Signaling for Treatment of Psychiatric Disorders. Hidetoshi Komatsu, et al. Int J Mol Sci. 2019 Jul;20(13):3207. PMC6651563, F3

Proposed antipsychotic actions to confer bias of GPCR signaling. D2R-mediate Gi/o and β-arrestin2 (βarr2) pathways in striatopallidal MSNs (A–C). First-generation (FGA) and second-generation antipsychotics (SGA) antagonize both of these two pathways (B). Aripiprazole (Ari) functions as a partial agonist/antagonist at D2R-Gi/o signaling, whereas it fully antagonizes D2R-βarr2 signaling (C). Quetiapine (QUE) blocks 5-HT2A-βarr2 signaling and activates 5-HT2A-Gq signaling. Quetiapine also activates epidermal growth factor receptor (EGFR)-ERK pathway (D).

Possible Homo sapiens genes, matched automatically to the figure's text: EGFR, MAPK1, ARRB2, ARIH1, GNA14, FGA, GNA11, GNA15, MAPK3, HTR2A, GNAQ
